trans,trans-farnesyl-diphosphate:bacteriochlorophyllide-d farnesyltransferase
KEGG reaction R09065

Equation
Bacteriochlorophyllide d + trans,trans-Farnesyl diphosphate <=> Bacteriochlorophyll d + Diphosphate

Compounds
- Diphosphate (C00013, H4P2O7)
- trans,trans-Farnesyl diphosphate (C00448, C15H28O7P2)
- Bacteriochlorophyllide d (C18160, C30H26MgN4O4(R1)(R2))
- Bacteriochlorophyll d (C18162, C45H50MgN4O4(R1)(R2))

Substrate-product pairs
- Bacteriochlorophyllide d / Bacteriochlorophyll d (RC00020)

Pathways
- Porphyrin metabolism (map00860)
- Biosynthesis of secondary metabolites (map01110)

Enzymes
- (EC 2.5.1.-)

Orthologs
- bacteriochlorophyll c synthase (bchK, K13605)

Comment
- bacteriochlorophyll synthase
